Colq (MGI:MGI:1338761)
GO-CAM causal activity model. Organism: Mus musculus.

Annotated activities:
- Colq acts causally upstream of or within regulation of synaptic assembly at neuromuscular junction [PMID 20053883]
- Colq acts causally upstream of or within establishment of protein localization to membrane [PMID 20053883]
- Colq acts causally upstream of or within skeletal muscle acetylcholine-gated channel clustering [PMID 20053883]
- Colq has protein binding; input Musk [PMID 20053883]
- Colq has protein binding; input Ache [PMID 20053883]
Other statements:
- Colq (located in neuromuscular junction) [PMID 20053883]